Glypican 1 network

Organism: Homo sapiens
Source: NCI-Nature Pathway Interaction Database glypican_1pathway

Outcomes:
- cell death: positive regulators: APP/GPC1 {active}
- cell growth: positive regulators: GPC1/FGF2 dimer/FGFR1 dimer {active}
- BMP signaling pathway: negative regulators: GPC1
- neuron differentiation: positive regulators: GPC1/NRG1 {active}
- fibroblast growth factor receptor signaling pathway: positive regulators: GPC1/FGF2 dimer/FGFR1 dimer {active}
- positive regulation of MAPKKK cascade: positive regulators: Src Family Kinases-active (LCK)

Steps (the source gives no order; links and order are inferred where one step's product is used by another):

(1) Complex assembly
Reaction: CRIPTO {inactive} + GPC1 → CRIPTO/GPC1 {active}
Takes place in: plasma membrane
Where:
  CRIPTO/GPC1 {active} = complex of CRIPTO {active}, GPC1
PMID: 12649175
Followed by: step 2

(2)
Reaction: Src family kinases → Src Family Kinases-active (LCK)
Takes place in: cytoplasm
Catalysed by: CRIPTO/GPC1 {active} [plasma membrane]
Where:
  Src family kinases = any of Fgr, Lyn, Lck, Yes (YES1), Blk, Hck, Src, Fyn
  Src Family Kinases-active (LCK) = any of Fgr {active, O4'-phospho-L-tyrosine at 412}, Lyn {active, O4'-phospho-L-tyrosine at 396}, Lck {active, O4'-phospho-L-tyrosine at 393}, Yes (YES1) {active, O4'-phospho-L-tyrosine at 425}, Blk {active, O4'-phospho-L-tyrosine at 388}, Hck {active, O4'-phospho-L-tyrosine at 410}, Src {active, O4'-phospho-L-tyrosine at 419}, Fyn {active, O4'-phospho-L-tyrosine at 420}
PMID: 12649175
Followed by: step 3, positive regulation of MAPKKK cascade

(3)
Inputs: Src Family Kinases-active (LCK)
Takes place in: cytoplasm
PMID: 12649175

(4) Complex assembly
Reaction: TGFB family (dimer) {active} [extracellular region] + TGFBR1 (dimer) [integral to membrane] + TGFBR2 (dimer) {active} [integral to membrane] + GPC1 [plasma membrane] → GPC1/TGFB/TGFBR1/TGFBR2 {active} [integral to membrane]
Where:
  TGFB family (dimer) {active} = any of TGFB2 (dimer), TGFB3 (dimer), TGFB1 (dimer)
  TGFB3 (dimer) = complex of 2 TGFB3
  TGFB1 (dimer) = complex of 2 TGFB1
  TGFBR1 (dimer) = complex of 2 TGFBR1
  TGFBR2 (dimer) {active} = complex of 2 TGFBR2 {O-phospho-L-serine at 213, O4'-phospho-L-tyrosine at 259, O4'-phospho-L-tyrosine at 336, O-phospho-L-serine at 409, O4'-phospho-L-tyrosine at 424}
  GPC1/TGFB/TGFBR1/TGFBR2 {active} = complex of 2 TGFBR2 {O-phospho-L-serine at 213, O4'-phospho-L-tyrosine at 259, O4'-phospho-L-tyrosine at 336, O-phospho-L-serine at 409, O4'-phospho-L-tyrosine at 424}, TGFB family (dimer) {active}, 2 TGFBR1 {active, O-phospho-L-serine at 165, O-phospho-L-serine at 172, O-phospho-L-threonine at 176}, GPC1
PMID: 15249209
Followed by: step 5

(5) Transport with reaction
Reaction: SMAD2 {inactive} [plasma membrane] → SMAD2 {active, O-phospho-L-serine at 465, O-phospho-L-serine at 467} [cytoplasm]
Catalysed by: GPC1/TGFB/TGFBR1/TGFBR2 {active} [integral to membrane]
PMID: 15249209
Followed by: step 6

(6)
Inputs: SMAD2 {active, O-phospho-L-serine at 465, O-phospho-L-serine at 467}
Takes place in: cytoplasm
PMID: 15249209

(7) Complex assembly
Reaction: APP [extracellular region] + GPC1 [plasma membrane] → APP/GPC1 {active} [plasma membrane]
Where:
  APP/GPC1 {active} = complex of APP, GPC1
PMID: 15084524
Followed by: cell death

(8) Complex assembly
Reaction: GPC1 [plasma membrane] + NRG1 [extracellular region] → GPC1/NRG1 {active} [plasma membrane]
Where:
  GPC1/NRG1 {active} = complex of NRG1, GPC1
PMID: 12914968
Followed by: neuron differentiation

(9) Complex assembly
Reaction: GPC1 [plasma membrane] + 2 FGFR1 [integral to membrane] + 2 FGF2 [extracellular region] → GPC1/FGF2 dimer/FGFR1 dimer {active} [integral to membrane]
Where:
  GPC1/FGF2 dimer/FGFR1 dimer {active} = complex of 2 FGF2 {active}, 2 FGFR1 {active, O4'-phospho-L-tyrosine at 654, O4'-phospho-L-tyrosine at 766}, GPC1
PMID: 16723715
Followed by: cell growth, fibroblast growth factor receptor signaling pathway

(10) Complex assembly
Reaction: PrPc/Cu2+ [plasma membrane] + GPC1 [plasma membrane] → GPC1/PrPc/Cu2+ [caveola]
Where:
  PrPc/Cu2+ = complex of PrPc (PRNP), Cu2+
  GPC1/PrPc/Cu2+ = complex of PrPc (PRNP), Cu2+, GPC1
PMID: 16923158, 18717736

(11) Complex assembly
Reaction: GPC1 [plasma membrane] + PLA2G2A {inactive} [extracellular region] → PLA2G2A/GPC1 {active}
Where:
  PLA2G2A/GPC1 {active} = complex of PLA2G2A, GPC1
PMID: 10514475

(12) Complex assembly
Reaction: VEGFR1 homodimer [integral to membrane] + GPC1 [plasma membrane] + VEGF165 homodimer [extracellular region] → GPC1/VEGF165 homodimer/VEGFR1 homodimer {active} [integral to membrane]
Where:
  VEGFR1 homodimer = complex of 2 VEGFR1 (FLT1)
  VEGF165 homodimer = complex of 2 VEGF165 (VEGFA)
  GPC1/VEGF165 homodimer/VEGFR1 homodimer {active} = complex of 2 VEGFR1 (FLT1), GPC1, 2 VEGFA
PMID: 10196157

(13) Transport
Reaction: 2 Spermine [extracellular region] → Spermine [cytoplasm] + Spermine [nucleus]
Catalysed by: GPC1 [plasma membrane] | NO
PMID: 12972423

(14) Complex assembly
Reaction: SLIT2 [extracellular region] + GPC1 [plasma membrane] → GPC1/SLIT2 {active} [plasma membrane]
Where:
  GPC1/SLIT2 {active} = complex of SLIT2, GPC1
PMID: 11375980, 15063764

(15) Complex assembly
Reaction: GPC1 [plasma membrane] + ATIII (SERPINC1) → ATIII/GPC1 [plasma membrane]
Where:
  ATIII/GPC1 = complex of ATIII (SERPINC1), GPC1
PMID: 1400362

(16) Complex assembly
Reaction: Laminin alpha1 (LAMA1) [extracellular region] + GPC1 [plasma membrane] → GPC1/Laminin alpha1 {active} [plasma membrane]
Where:
  GPC1/Laminin alpha1 {active} = complex of Laminin alpha1 (LAMA1), GPC1
PMID: 9949192

Members (26): APP, BLK, CRIPTO, FGF2, FGFR1, FGR, FLT1, FYN, GPC1, HCK, LAMA1, LCK, LYN, NRG1, PLA2G2A, PRNP, SERPINC1, SLIT2, SMAD2, SRC, TGFB1, TGFB3, TGFBR1, TGFBR2, VEGFA, YES1